Organism: Pseudomonas aeruginosa PAO1
Location: Cytoplasmic Membrane
General function: transmembrane transport

## Gene Ontology
Component: integral component of membrane
Process: transmembrane transport

Protein: probable major facilitator superfamily (MFS) transporter probable MFS transporter (PA4126); also called hpaX